9-cis-retinal
Rattus norvegicus, Comparative Toxicogenomics Database, MeSH C031390

Interactions in context:
- ALDH1A1 protein affects the oxidation of 9-cis-retinal (PMID 17167544)
- Magnesium Chloride inhibits the reaction [ALDH1A1 protein affects the oxidation of 9-cis-retinal] (PMID 17167544)
- Magnesium inhibits the reaction [ALDH1A1 protein affects the oxidation of 9-cis-retinal] (PMID 17167544)
